One subsystem of Published model iJS747, a genome-scale metabolic model of Geobacter sulfurreducens PCA: 1 reaction and 1 gene.
The model file names no subsystems; reactions are grouped by the subsystem or pathway that their identifiers have in BiGG, VMH, KEGG or MetaCyc, so a group may be only a fragment of its pathway.

1. dihydropteroate synthase
   2ahhmd + 4abz → dhpt + ppi  (cytoplasm)
   Genes: GSU1808

Subsystem: Tetrahydramethanopterin Biosynthesis